Roadmap of peptide vaccine versus peptide mimic strategies
A paradigm shift: Cancer therapy with peptide-based B-cell epitopes and peptide immunotherapeutics targeting multiple solid tumor types: Emerging concepts and validation of combination immunotherapy. Pravin TP Kaumaya. Hum Vaccin Immunother. 2015 Jun;11(6):1368-1386. PMC4514180, F2

Roadmap of peptide vaccine versus peptide mimic strategies. Pathway A involves the design of chimeric peptides comprising the conformational B-cell epitope and incorporating a “promiscuous” T-cell epitope. The vaccine is emulsified with an adjuvant (nor-MDP) in a vehicle (ISA 720; squalene/arlacel) (C), and used for vaccination. When relevant transgenic mice (MMTV/neu) or a syngeneic model) (D1) are available for assessing vaccine efficacy, these mice are immunized sc with the chimeric peptide vaccine and tumor growths/reductions are monitored over time. Rabbits are used as a surrogate model (D2) to develop high affinity antipeptide antibodies which can be used to treat transplantable mouse models (SCID) (E1) after tumor challenge. Tumor growth is then monitored over time as we have described. The humoral response (D3) results in activated B-lymphocyte (D4) and the plasma cell give rise to high affinity antibodies (D5) that recognizes the antigen (D6) on tumor cells causing cell death through several different mechanisms (D7) (ADCC, Apoptosis, etc). On the other hand, Pathway B involves the design of conformational B cell-peptide mimics with enhanced proteolytic stability. Because a T-cell epitope is not included, the peptide lacks immunogenicity, thus the peptide mimic treatment does not elicit antibody production. The peptide mimics are dissolved in PBS and are injected in mice by iv treatment (E2) at the time of tumor challenge, and treated repeatedly over several weeks until control mice develop large tumors. This strategy allows us to corroborate effectiveness of antibody treatment vs. peptide treatment, permitting us to prioritize peptide constructs for testing in (i) transgenic mouse models (F); and (ii) human clinical trials (G). The peptide mimics bind the receptor (E3) and inhibits signal transduction (E4) resulting in tumot cell death.

Text mining of the figure suggests these Homo sapiens genes: MICE, NOG, TH
